steroid C-25 hydroxylase gamma subunit
KEGG ortholog K24715
Symbol: s25dC

Functional classification:
KEGG Orthology (KO) > Brite Hierarchies > Protein families: signaling and cellular processes > Transporters
Transporters > Other transporters > Transmembrane electron carriers

Cross-references:
TC: 5.A.3

References:
Dermer J and Fuchs G. Molybdoenzyme that catalyzes the anaerobic hydroxylation of a tertiary carbon atom in the side chain of cholesterol. J Biol Chem 287:36905-16 (2012) PMID:22942275
